Ligand: NRXN1+CBLN1
Organism: Homo sapiens

Receptors in cell-cell communication lists:
GRID2 (Glutamate receptor ionotropic, delta-2): listed by CellChatDB v2, CellPhoneDB v5; Glutamate signalling; non-protein signaling; ligand-receptor; PMID 24155668, 14612154